Reaction: acetyl-CoA:malonyl-[acyl-carrier protein] C-acetyltransferase (decarboxylating)
KEGG reaction R10707

Equation:
Acetyl-CoA + Malonyl-[acyl-carrier protein] <=> Acetoacetyl-[acp] + CoA + CO2

Compounds:
* CoA (C00010, C21H36N7O16P3S)
* CO2 (C00011, CO2)
* Acetyl-CoA (C00024, C23H38N7O17P3S)
* Malonyl-[acyl-carrier protein] (C01209, C3H3O3SR)
* Acetoacetyl-[acp] (C05744, C4H5O2SR)

Substrate-product pairs:
* CoA / Acetyl-CoA (RC00004)
* Acetyl-CoA / Acetoacetyl-[acp] (RC02729)
* Malonyl-[acyl-carrier protein] / Acetoacetyl-[acp] (RC02888)

Pathways:
* Fatty acid biosynthesis (map00061)
* Metabolic pathways (map01100)
* Fatty acid metabolism (map01212)

Modules:
* Fatty acid biosynthesis, initiation (M00082)

Enzymes:
* beta-ketoacyl-[acyl-carrier-protein] synthase III (EC 2.3.1.180)

Orthologs:
* 3-oxoacyl-[acyl-carrier-protein] synthase III (fabH, K00648): Arabidopsis KAS_III; E. coli fabH
* acetoacetyl-[acyl-carrier protein] synthase (fabY, K18473)

Cross-references:
* RHEA: 12083
